Reaction: UDP-D-galactose + G10534(n) <=> G10534(n+1) + UDP
KEGG reaction R06210

Equation:
UDP-D-galactose + G10534(n) <=> G10534(n+1) + UDP

Comment:
- Same as: R00506
